An enzyme class
Reactions measured:
- H2O + 6-Phospho-beta-D-glucosyl-(1,4)-D-glucose <-> D-Glucose 6-phosphate + D-Glucose
- H2O + Arbutin 6-phosphate <-> beta-D-Glucose 6-phosphate + Hydroquinone
- H2O + 4-Nitrophenyl beta-D-glucopyranoside 6-phosphate <-> D-Glucose 6-phosphate + p-Nitrophenol
- H2O + p-Nitrophenyl beta-D-thioglucoside 6-phosphate <-> D-Glucose 6-phosphate + p-Nitrothiophenolate
- H2O + o-Nitrophenyl beta-D-galactopyranoside 6-phosphate <-> D-Galactose 6-phosphate + o-Nitrophenol
- H2O + o-Nitrophenyl beta-D-glucopyranoside 6-phosphate <-> D-Glucose 6-phosphate + o-Nitrophenol
- H2O + p-Nitrophenyl beta-D-galactopyranoside 6-phosphate <-> D-Galactose 6-phosphate + p-Nitrophenol
- H2O + 4-Methylumbelliferyl-beta-D-glucopyranoside 6-phosphate <-> D-Glucose 6-phosphate + 4-Methylumbelliferone
- H2O + Salicin 6-phosphate <-> beta-D-Glucose 6-phosphate + Salicyl alcohol
- H2O + Cellobiose 6'-phosphate <-> D-Glucose 6-phosphate + D-Glucose
- H2O + Methyl 6-phospho-beta-D-glucoside <-> Methanol + D-Glucose 6-phosphate
- H2O + Gentiobiose 6-phosphate <-> D-Glucose 6-phosphate + D-Glucose

EC 3.2.1.86, 6-phospho-beta-glucosidase (SABIO-RK enzyme)
Other names: 6-phospho-beta-D-glucosyl-(1->4)-D-glucose glucohydrolase; phospho-beta-glucosidase A; phospho-beta-glucosidase; phosphocellobiase; 6-phospho-beta-D-glucosyl-(1,4)-D-glucose glucohydrolase
Class: Hydrolases > Glycosidases > Hydrolysing O-glycosyl compounds